MIBiG BGC0002999: (2S)-annullatin A, (2S)-annullatin B, (2S,9S)-annullatin D, (8S)-annullatin E and 5 more

Organism: Penicillium roqueforti FM164 (NCBI taxon 1365484)
Biosynthetic class: PKS, Type I (cyclases AnuB, AnuC)
Locus: HG792017.1, positions 2702010-2728043. Evidence linking the locus to the compound: Heterologous expression [doi:10.1021/acs.orglett.2c02438]
Annotation: completeness complete, quality medium, entry pending.

Compounds
- (2S)-annullatin A: C17H24O3, 276.1725 Da; SMILES CCCCCC1=C(C=O)C2=C(C=C1)C[C@@H](C(C)(O)C)O2; structure evidence: NMR [doi:10.1021/acs.orglett.2c02438]; database ids npatlas:NPA008900
- (2S)-annullatin B: C17H26O3, 278.1882 Da; SMILES CC(C)(O)[C@@H]1CC2=C(O1)C(CO)=C(CCCCC)C=C2; structure evidence: NMR [doi:10.1021/acs.orglett.2c02438]
- (2S,9S)-annullatin D: C17H22O4, 290.1518 Da; SMILES CC(C)(O)[C@@H]1CC2=C(O1)C(C(O[C@H]3CCCC)=O)=C3C=C2; structure evidence: Mass spectrometry [doi:10.1021/acs.orglett.2c02438]; database ids pubchem:168266073
- (8S)-annullatin E: C12H18O3, 210.1256 Da; SMILES OC1=CC=CC([C@@H](O)CCCC)=C1CO; structure evidence: Mass spectrometry [doi:10.1021/acs.orglett.2c02438]; database ids pubchem:57413075
- (2R)-annullatin G: C19H26O5, 334.1780 Da; SMILES CC(O)([C@H]1CC2=C(C(COC(C)=O)=C(C=C2)C(CCCC)=O)O1)C; structure evidence: Mass spectrometry [doi:10.1021/acs.orglett.2c02438]
- (2S,9S)-annullatin H: C17H26O4, 294.1831 Da; SMILES CC(C)(O)[C@@H]1CC2=C(O1)C(CO)=C([C@@H](O)CCCC)C=C2; structure evidence: Mass spectrometry [doi:10.1021/acs.orglett.2c02438]; database ids pubchem:168266072
- (14S)-annullatin I: C18H30O3, 296.1988 Da; SMILES OC1=C(C=CC(CCCCC)=C1CO)C[C@@H](C(O)(C)C)O; structure evidence: Mass spectrometry [doi:10.1021/acs.orglett.2c02438]
- (8S)-annullatin J: C17H26O3, 278.1882 Da; SMILES OC1=C(C=CC([C@H](CCCC)O)=C1CO)C/C=C(C)\C; structure evidence: Mass spectrometry [doi:10.1021/acs.orglett.2c02438]
- 2-hydroxymethyl-3-pentylphenol: C12H18O2, 194.1307 Da; SMILES CCCCCC1=C(C(=CC=C1)O)CO; structure evidence: Mass spectrometry [doi:10.1021/acs.orglett.2c02438]; database ids npatlas:NPA022121, pubchem:132961839

Enzyme order: AnuABC/AnuE/AnuH/AnuG => annullatin D [doi:10.1021/acs.orglett.2c02438]

Genes, in cluster order
- PROQFM164_S03g001174 (CDM34450.1): Beta-ketoacyl synthase. predicted role: biosynthetic; domain order PKS_AT - PKS_DH - PKS_ER - PKS_KR
- PROQFM164_S03g001175 (CDM34451.1): Short-chain dehydrogenase/reductase SDR. predicted role: biosynthetic, additional
- PROQFM164_S03g001176 (CDM34452.1)
- PROQFM164_S03g001177 (CDM34453.1): Short-chain dehydrogenase/reductase SDR. predicted role: biosynthetic, additional; domain order PKS_KR
- PROQFM164_S03g001178 (CDM34454.1): Cytochrome P450. predicted role: biosynthetic, additional; domains p450
- PROQFM164_S03g001179 (CDM34455.1): Short-chain dehydrogenase/reductase SDR. predicted role: biosynthetic, additional; domains Polysacc_synt_2
- PROQFM164_S03g001180 (CDM34456.1): Berberine/berberine-like. predicted role: biosynthetic, additional
- PROQFM164_S03g001181 (CDM34457.1): Aromatic prenyltransferase, DMATS type. predicted role: biosynthetic; domains dmat
- PROQFM164_S03g001182 (CDM34458.1): Short-chain dehydrogenase/reductase SDR. predicted role: biosynthetic, additional; domain order PKS_KR
- PROQFM164_S03g001183 (CDM34459.1): Aromatic-ring hydroxylase-like. predicted role: other

References: doi:10.1021/acs.orglett.2c02438